# acyl-[acyl-carrier protein]:D-galactosylacylglycerol O-acyltransferase
KEGG reaction R04473

## Equation
Acyl-[acyl-carrier protein] + 2-Acyl-3-O-(beta-D-galactosyl)-sn-glycerol <=> Acyl-carrier protein + 1,2-Diacyl-3-beta-D-galactosyl-sn-glycerol

## Compounds
  Acyl-[acyl-carrier protein] (C00173, C3H4OSR2)
  Acyl-carrier protein (C00229, HSR)
  1,2-Diacyl-3-beta-D-galactosyl-sn-glycerol (C03692, C11H16O10R2)
  2-Acyl-3-O-(beta-D-galactosyl)-sn-glycerol (C04315, C10H17O9R)

## Substrate-product pairs
  Acyl-[acyl-carrier protein] / Acyl-carrier protein (RC00039)
  1,2-Diacyl-3-beta-D-galactosyl-sn-glycerol / 2-Acyl-3-O-(beta-D-galactosyl)-sn-glycerol (RC00041)

## Pathways
  Glycerolipid metabolism (map00561)

## Enzymes
  galactosylacylglycerol O-acyltransferase (EC 2.3.1.141)

## Cross-references
  RHEA: 17060
